Curated chemical-gene interactions, Comparative Toxicogenomics Database
Organism: Homo sapiens

The compound results in increased secretion of protein:
- CCL2 (PMID 17441793)

The compound results in decreased activity of protein:
- KCNH2 (PMID 19034038)

Interactions in context:
- the compound affects the secretion of and affects the expression of CCL5 protein (PMID 17441793)
- CES2 protein results in increased hydrolysis of the compound analog (PMID 25445008)
- the compound affects the secretion of and affects the expression of CXCL8 protein (PMID 17441793)
- [CYP2D6 gene mutant form results in increased activity of CYP2D6 protein] which results in increased susceptibility to the compound (PMID 21241245, 21241245)
- CYP2D6 gene polymorphism results in increased metabolism of the compound (PMID 17564651)
- CYP2D6 protein affects the metabolism of the compound (PMID 15286053, 15625333)
- CYP2D6 protein polymorphism affects the metabolism of the compound (PMID 11823760)
- CYP2D6 protein polymorphism affects the susceptibility to the compound (PMID 9696456)
- CYP2D6 protein results in decreased methylation of the compound (PMID 17470523)
- CYP2D6 protein results in increased metabolism of the compound (PMID 10911933, 16595712, 21241245)
- [CYP2D6 protein results in increased metabolism of the compound] which results in increased chemical synthesis of Morphine (PMID 16595712, 21241245)
- CYP3A4 protein affects the metabolism of the compound (PMID 15286053)
- CYP3A4 protein results in increased metabolism of the compound (PMID 16595712)
- [CYP3A4 protein results in increased metabolism of the compound] which results in increased chemical synthesis of norcodeine (PMID 16595712)

Effects on cell and tissue processes:
- the compound results in increased histamine secretion mediated by immunoglobulin, in Dermis (PMID 9155831)
- the compound results in increased histamine secretion mediated by immunoglobulin, in Skin (PMID 14504664, 6208804, 8891761)
- the compound results in increased leukocyte degranulation, in Skin, Mast Cells (PMID 3425983)
- the compound results in increased leukocyte degranulation, in Mast Cells, Cell Line (PMID 17441793)
- the compound results in increased leukocyte degranulation, in Mast Cells, Cells, Cultured (PMID 17441793)
- Pertussis Toxin inhibits the reaction [the compound results in increased leukocyte degranulation], in Mast Cells, Cell Line (PMID 17441793)
- Pertussis Toxin inhibits the reaction [the compound results in increased leukocyte degranulation], in Mast Cells, Cells, Cultured (PMID 17441793)
- Wortmannin inhibits the reaction [the compound results in increased leukocyte degranulation], in Mast Cells, Cell Line (PMID 17441793)
- Wortmannin inhibits the reaction [the compound results in increased leukocyte degranulation], in Mast Cells, Cells, Cultured (PMID 17441793)
- [CYP2D6 protein results in increased oxidative demethylation] which results in decreased methylation of the compound (PMID 16595712)
- [CYP3A4 protein results in increased oxidative demethylation] which results in decreased methylation of the compound (PMID 16595712)

Compound: Codeine (MeSH D003061)
